Pathway: riboflavin biosynthesis
Organism: Trichlorobacter lovleyi (strain ATCC BAA-1151 / DSM 17278 / SZ) (Geobacter lovleyi)

Class: Cofactor biosynthesis

Sub-pathway: riboflavin from 2-hydroxy-3-oxobutyl phosphate and 5-amino-6-(D-ribitylamino)uracil
Step 1 of 2: 6,7-dimethyl-8-ribityllumazine synthase, gene ribH (Glov_1216), UniProt B3E758, EC 2.5.1.78
  (2S)-2-hydroxy-3-oxobutyl phosphate + 5-amino-6-(D-ribitylamino)uracil = 6,7-dimethyl-8-(1-D-ribityl)lumazine + phosphate + 2 H2O + H(+) [RHEA:26152]
  Function: Catalyzes the formation of 6,7-dimethyl-8-ribityllumazine by condensation of 5-amino-6-(D-ribitylamino)uracil with 3,4-dihydroxy-2-butanone 4-phosphate. This is the penultimate step in the biosynthesis of riboflavin.
  Evidence for the pathway: by sequence model
